RHEA:12925: D-erythrose 4-phosphate + L-lysyl-[protein] = N(6)-(4-O-phospho-D-erythrulosyl)-L-lysyl-[protein] + H2O

Left side:
- D-erythrose 4-phosphate [D-erythrose 4-phosphate(2−)]: CHEBI:16897; formula C4H7O7P, charge -2; SMILES O=C[C@H](O)[C@H](O)COP(=O)([O-])[O-]
- L-lysyl-[protein]: GENERIC:9752; reactive part L-lysine residue (CHEBI:29969)
Right side:
- N(6)-(4-O-phospho-D-erythrulosyl)-L-lysyl-[protein]: GENERIC:15798; reactive part N(6)-(4-O-phospho-D-erythrulosyl)-L-lysine residue (CHEBI:144623)
- H2O [water]: CHEBI:15377; formula H2O, charge 0; SMILES O
Reaction SMILES (left to right): [H]C(=O)[C@H](O)[C@H](O)COP(=O)([O-])[O-].*N[C@@H](CCCC[NH3+])C(*)=O>>*N[C@@H](CCCC[NH2+]CC(=O)[C@H](O)COP(=O)([O-])[O-])C(*)=O.[H]O[H]
Status: approved, chemically balanced.
Comment: This reaction is a spontaneous Maillard reaction.

Literature: PMID:15705060
